RHEA:16469: succinyl-CoA:(R)-benzylsuccinate CoA-transferase

Enzyme classification: EC 2.8.3.15, succinyl-CoA:(R)-benzylsuccinate CoA-transferase; EC 2.8.3.28, phenylsuccinyl-CoA transferase
Equation: (R)-2-benzylsuccinate + succinyl-CoA = (R)-2-benzylsuccinyl-CoA + succinate
Left side:
- (R)-2-benzylsuccinate: CHEBI:58692; formula C11H10O4, charge -2; SMILES O=C([O-])C[C@@H](Cc1ccccc1)C(=O)[O-]
- succinyl-CoA [succinyl-CoA(5−)]: CHEBI:57292; formula C25H35N7O19P3S, charge -5; SMILES CC(C)(COP(=O)([O-])OP(=O)([O-])OC[C@H]1O[C@@H](n2cnc3c(N)ncnc32)[C@H](O)[C@@H]1OP(=O)([O-])[O-])[C@@H](O)C(=O)NCCC(=O)NCCSC(=O)CCC(=O)[O-]
Right side:
- (R)-2-benzylsuccinyl-CoA [(R)-2-benzylsuccinyl-CoA(5−)]: CHEBI:57253; formula C32H41N7O19P3S, charge -5; SMILES CC(C)(COP(=O)([O-])OP(=O)([O-])OC[C@H]1O[C@@H](n2cnc3c(N)ncnc32)[C@H](O)[C@@H]1OP(=O)([O-])[O-])[C@@H](O)C(=O)NCCC(=O)NCCSC(=O)[C@@H](CC(=O)[O-])Cc1ccccc1
- succinate [succinate(2−)]: CHEBI:30031; formula C4H4O4, charge -2; SMILES O=C([O-])CCC(=O)[O-]
Reaction SMILES (left to right): O=C([O-])C[C@@H](CC1=CC=CC=C1)C(=O)[O-].CC(C)(COP(=O)([O-])OP(=O)([O-])OC[C@H]1O[C@@H](N2C=NC3=C2N=CN=C3N)[C@H](O)[C@@H]1OP(=O)([O-])[O-])[C@@H](O)C(=O)NCCC(=O)NCCSC(=O)CCC(=O)[O-]>>CC(C)(COP(=O)([O-])OP(=O)([O-])OC[C@H]1O[C@@H](N2C=NC3=C2N=CN=C3N)[C@H](O)[C@@H]1OP(=O)([O-])[O-])[C@@H](O)C(=O)NCCC(=O)NCCSC(=O)[C@@H](CC(=O)[O-])CC1=CC=CC=C1.O=C([O-])CCC(=O)[O-]
Status: approved, chemically balanced.
Gene Ontology function: GO:0033877 succinyl-CoA:(R)-benzylsuccinate CoA-transferase activity
Cross-references: KEGG R05588; MetaCyc RXN-864

Enzymes curated in Swiss-Prot (3 proteins, 2 organisms):
- Aromatoleum aromaticum (strain DSM 19018 / LMG 30748 / EbN1) (Azoarcus sp. (strain EbN1)): iaaL, Phenylsuccinyl-CoA transferase (Q5P5Z3; experimental; PMID:27102732)
- Thauera aromatica: bbsF, Succinyl-CoA:(R)-benzylsuccinate CoA-transferase subunit BbsF (Q9KJE9; experimental; PMID:11418570); bbsE, Succinyl-CoA:(R)-benzylsuccinate CoA-transferase subunit BbsE (Q9KJF0; experimental; PMID:11418570)

Literature: PMID:11418570, PMID:27102732, PMID:10589736, PMID:11749953, PMID:10629170
